Cntn2
Organism: Rattus norvegicus
Protein name: Contactin-2

Ligands in cell-cell communication lists:
- Cntn2 (Contactin-2): listed by ConnectomeDB2025; PMID 12139915
- Ncam1 (Neural cell adhesion molecule 1): listed by ConnectomeDB2025; inferred from the human pair; PMID 12139915, 8663515
- Ncan (Neurocan core protein): listed by ConnectomeDB2025; inferred from the human pair; PMID 8663515
- Nrcam (Neuronal cell adhesion molecule): listed by ConnectomeDB2025; inferred from the human pair; PMID 1720120
- Ptprz1 (Receptor-type tyrosine-protein phosphatase zeta): listed by ConnectomeDB2025; inferred from the human pair; PMID 8663515
- Sema3a (Semaphorin-3A): listed by ConnectomeDB2025; inferred from the human pair; PMID 26633812
- Tnc: listed by ConnectomeDB2025; inferred from the human pair; PMID 8663515